Fgl2 (MGI:MGI:103266)
GO-CAM causal activity model. Organism: Mus musculus.

Annotated activities:
- Fgl2 acts causally upstream of or within negative regulation of macrophage antigen processing and presentation [mutant phenotype: PMID 29341118]
- Fgl2 acts causally upstream of or within immunoglobulin production involved in immunoglobulin-mediated immune response [mutant phenotype: PMID 29341118]
- Fgl2 acts causally upstream of or within T cell activation via T cell receptor contact with antigen bound to MHC molecule on antigen presenting cell [mutant phenotype: PMID 29341118]
- Fgl2 acts causally upstream of or within negative regulation of dendritic cell antigen processing and presentation [mutant phenotype: PMID 29341118]
- Fgl2 acts causally upstream of or within negative regulation of memory T cell differentiation [mutant phenotype: PMID 29341118]
- Fgl2 acts causally upstream of or within negative regulation of defense response to virus [mutant phenotype: PMID 29341118]